Pathway figure: Assembly and absorption pathways of botulinum neurotoxin complexes
Paper: From Gut to Systemic Circulation: Molecular Strategies of Botulinum Neurotoxin Complexes. Juliette Mondy, et al. Toxins (Basel). 2026 Mar;18(3). PMC13030710, F2

Caption: Assembly and absorption pathways of botulinum neurotoxin complexes. (A) Two types of BoNT-encoding gene clusters can be distinguished depending on the presence of genes encoding either OrfXs/P47 (left panel) or HA (right panel) NAPs along with a gene encoding nontoxic non-hemagglutinin protein (NTNH). (B) BoNTs form interlocked complexes (M-PTCs) with NTNHs at acidic pH, protecting each other from a harsh proteolytic environment. Left panel: NTNH associates with OrfX2, after proteolysis of its N-terminal tubular lipid-binding (TULIP) domain (OrfX2-N), freeing the carboxy-terminal part of OrfX2 (OrfX2-C). Note that OrfX1 is also proteolyzed by digestive proteases, freeing the carboxy-terminal part of OrfX3. Right panel: HA proteins associate with NTNHs to form large hetero-dodecameric progenitor toxin complexes (L-PTCs). (C) In contrast to HA-type L-PTCs (right panel), the absorption pathway of OrfX-type BoNT remains to be characterized (left panel). Depending on the capacity of L-PTCs to interact with fucosylated mucins, L-PTCs first undergo transcytosis through enterocytes (L-PTC/BOkra) or M cells (L-PTC/A62A), which are covered by a thin mucus layer. Following transcytosis, HA-induced disruption of intercellular junctions facilitates the absorption of the luminal fraction of the toxin, enabling optimal systemic dissemination. The protein ribbons displayed in the figure correspond to full-length OrfX2 (PDB 8FBF), M-PTC-OrfX2-C/E (PDB 9ARJ), OrfX1:OrfX3/E (PDB 8FBD), P47/E (PDB 5WIX) and L-PTC/B (PDB 9QCM)
